A biochemical reaction

Equation
UDP-N-acetyl-alpha-D-glucosamine + N-Acetyl-beta-D-glucosaminyl-(1->3)-N-acetyl-D-galactosaminyl-R <=> UDP + N-Acetyl-beta-D-glucosaminyl-(1->6)-[N-acetyl-beta-D-glucosaminyl-(1->3)]-N-acetyl-alpha-D-galactosaminyl-R

Compounds
* UDP (C00015, C9H14N2O12P2)
* UDP-N-acetyl-alpha-D-glucosamine (C00043, C17H27N3O17P2)
* N-Acetyl-beta-D-glucosaminyl-(1->3)-N-acetyl-D-galactosaminyl-R (C01306, C16H27N2O11R)
* N-Acetyl-beta-D-glucosaminyl-(1->6)-[N-acetyl-beta-D-glucosaminyl-(1->3)]-N-acetyl-alpha-D-galactosaminyl-R (C04917, C24H40N3O16R)

Substrate-product pairs
* UDP / UDP-N-acetyl-alpha-D-glucosamine (RC00005)
* N-Acetyl-beta-D-glucosaminyl-(1->3)-N-acetyl-D-galactosaminyl-R / N-Acetyl-beta-D-glucosaminyl-(1->6)-[N-acetyl-beta-D-glucosaminyl-(1->3)]-N-acetyl-alpha-D-galactosaminyl-R (RC00059)

Name of this reaction: UDP-N-acetyl-D-glucosamine:O-oligosaccharide-glycoprotein (N-acetyl-D-glucosamine to N-acetyl-D-galactosamine of N-acetyl-beta-D-glucosaminyl-1,3-N-acetyl-D-galactosaminyl-R) beta-1,6-N-acetyl-D-glucosaminyltransferase
KEGG reaction R03514

Enzymes
* acetylgalactosaminyl-O-glycosyl-glycoprotein beta-1,6-N-acetylglucosaminyltransferase (EC 2.4.1.148)

Comment
* Same as: R05915
